MNXR159357: 2-lysophosphatidylethanolamine O-acyl transferase (22:6(4Z,7Z,10Z,13Z,16Z,19Z)/18:1(9Z))

Reaction: 1-22:6(4Z,7Z,10Z,13Z,16Z,19Z)-2-lysophosphatidylethanolamine (MNXM1091658) + (9Z)-octadecenoyl-CoA (MNXM1364155) = Phosphatidylethanolamine(22:6(4Z,7Z,10Z,13Z,16Z,19Z)/18:1(9Z)) (MNXM1093915) + CoA (MNXM727276)
Not balanced or not checked.

The same reaction in each source database:
- BiGG LPEAT_DHA_OLE_sn2_c (2-lysophosphatidylethanolamine O-acyl transferase (22:6(4Z,7Z,10Z,13Z,16Z,19Z)/18:1(9Z))): Coenzyme A + Phosphatidylethanolamine(22:6(4Z,7Z,10Z,13Z,16Z,19Z)/18:1(9Z)) = Octadecenoyl-CoA (n-C18:1CoA) + 1-22:6(4Z,7Z,10Z,13Z,16Z,19Z)-2-lysophosphatidylethanolamine
